Reaction: H2O + Azoalbumin <-> hydrolyzed Azoalbumin (SABIO-RK)

Tabernaemontana divaricata: Cysteine endopeptidases (EC 3.4.22), P83654. Source: Purification and characterization of a highly stable cysteine protease from the latex of Ervatamia coronaria (PMID 9836431).
  H2O + Azoalbumin => hydrolyzed Azoalbumin; rate law Michaelis-Menten; pH 8, 37 °C; concentration(unknown compound) 0.01 mg/ml, Km(Azoalbumin) 9.09e-06 M, concentration(Azoalbumin) 0 to 6e-06 M